Nutrients against Glucocorticoid-Induced Muscle Atrophy
Nutrients against Glucocorticoid-Induced Muscle Atrophy. Min-Kyeong Lee, et al. Foods. 2022 Mar;11(5):687. PMC8909279, F2

Anti-muscle atrophy signaling pathway regulated by multiple nutrients in a glucocorticoid-induced muscle atrophy model. The figure shows the major pathways that help maintain muscle protein turnover rate by inducing protein synthesis and inhibiting protein degradation.

Automatic matches of the figure's words to Homo sapiens gene names (unchecked): TSC2, MTOR, EIF4E, ELF2, SMAD3, SMAD2, BNIP3, GABARAPL1
Automatic matches of the figure's words to Mus musculus gene names (unchecked): Tsc2, Mtor, Eif4e, Elf2, Smad3, Smad2, Bnip3, Gabarapl1
